Organism: Homo sapiens
Source: UniProt family, subfamily

Members (4):
TENM1, TENM2, TENM3, TENM4

Category: Teneurin